Organism: Streptococcus pyogenes serotype M3 (strain SSI-1)

Sub-pathway: L-asparagine from L-aspartate (ammonia route)
Step 1 of 1: Aspartate--ammonia ligase, gene asnA (SPs0672), UniProt P0CZ85, EC 6.3.1.1
  L-aspartate + NH4(+) + ATP = L-asparagine + AMP + diphosphate + H(+) [RHEA:11372]
  Location: Cytoplasm
  Evidence for the pathway: by sequence model

Pathway: L-asparagine biosynthesis (amino-acid biosynthesis) in Streptococcus pyogenes serotype M3 (strain SSI-1).
